wfs1b (ZFIN:ZDB-GENE-050809-19)
GO-CAM causal activity model. Organism: Danio rerio.

Annotated activities:
- wfs1b acts causally upstream of or within pancreas regeneration [mutant phenotype: PMID 26963759]
- wfs1b acts causally upstream of or within type B pancreatic cell development [mutant phenotype: PMID 26963759]
- wfs1b acts causally upstream of or within endocrine pancreas development [mutant phenotype: PMID 26963759]
- wfs1b acts causally upstream of or within glucose homeostasis [mutant phenotype: PMID 26963759]